Simplified KEGG pathway “Proteoglycans in Cancer” with H3K4me3 and H3K27me3 enriched genes
Stable Histone Methylation Changes at Proteoglycan Network Genes Following Ethanol Exposure. David P. Gavin, et al. Front Genet. 2018;9:346. PMC6125400, F4

Simplified KEGG pathway “Proteoglycans in Cancer” with H3K4me3 and H3K27me3 enriched genes. The KEGG pathway was down-loaded into Cytoscape (3.5.1) using the CytoKegg (1.0.1) application. ChIP-seq data was overlaid on the pathway with H3K4me3 results shown in blue rectangles and H3K27me3 results shown in red ovals. Blue filled nodes indicate a predicted down-regulation with ethanol based on the ChIP-seq results and pink filled nodes indicate a predicted up-regulation. Proteoglycans play several crucial roles in modulating neuronal migration, axonal regeneration, and synaptic plasticity.

Possible Homo sapiens genes, matched automatically to the figure's text: ARHGEF12, RHOA, NANOG, PRKACA, MAPK4, ACTB, MYC, PLAU, PLAUR, MAP4
